A drug

## Properties
* Formula: C8H15NO3
* Exact mass: 173.1052
* Mol weight: 173.21

## Efficacy
* Neurodegenerative diseases agent

## Diseases
* Niemann-Pick disease type C

The drug described above: Levacetylleucine (USAN)
KEGG drug D12967
Also called: Aqneursa (TN)

## Classification
* USP drug classification > Genetic, Enzyme, or Protein Disorder: Replacement, Modifiers, Treatment > Levacetylleucine
* New drug approvals in the USA [br08319.html] > New molecular entities and new therapeutic biological products
* New drug approvals in the USA, Europe and Japan [br08328.html] > Approval dates by FDA, EMA and PMDA

## Comment
* Treatment of neurodegenerative disorders, including Niemann-Pick disease type C, GM2 gangliosidosis, GM1 gangliosidosis and ataxia-telangiectasia (A-T)
* Same as: C02710
* Product: D12967<US>

## Cross-references
* CAS: 1188-21-2
* PubChem: 503268987
